thiamet G
organism not stated, Comparative Toxicogenomics Database, MeSH C572247

Thiamet G results in decreased activity of protein:
- OGA (PMID 29325178)
